# RPRD1A
Organism: Homo sapiens
Identifier: Q96P16
Protein name: Regulation of nuclear pre-mRNA domain-containing protein 1A

Regulation collected from pathway and interaction resources:
- MYC (Myc proto-oncogene protein) activates RPRD1A [SPIKE; PMID 17093053]
- Binding partners, no direction known: POLR2A [HINT, IntAct; PMID 24997600]; RPRD1A [DIP, HINT, IntAct; PMID 24997600]; RPRD1B [DIP, HINT, HuRI, IntAct; PMID 24997600, 33961781]

Intercellular roles and location: intracellular